2-Dehydro-3-deoxy-L-rhamnonate (cpd02467) in ModelSEED biochemistry

formula C6H9O5, charge -1, mass 161.0; SMILES C[C@H](O)[C@H](O)CC(=O)C(=O)[O-]; InChIKey FRIWJYNKZPJVRL-IUYQGCFVSA-M

Synonyms: 2-dehydro-3,6-dideoxy-L-mannonate; 2-dehydro-3-deoxy-L-rhamnonate anion; 2-dehydro-3-deoxy-L-rhamnonate(1-); 2-dehydro-3-deoxy-L-rhamnonic acid; 2-keto-3-deoxy-L-rhamnonate; 3,6-dideoxy-L-erythro-hex-2-ulosonate; KDR; Kdr

KEGG C03979; MetaCyc DEHYDRO-3-DEOXY-L-RHAMNONATE; ChEBI 58371

Formed in:
- L-Rhamnonate => H2O + 2-Dehydro-3-deoxy-L-rhamnonate (rxn02676, EC 4.2.1.90)
Consumed in:
- 2-Dehydro-3-deoxy-L-rhamnonate <=> Pyruvate + L-Lactaldehyde (rxn01619, EC 4.1.2.-, 4.1.2.53)
- NAD + 2-Dehydro-3-deoxy-L-rhamnonate <=> NADH + H+ + L-2,4-diketo-3-deoxyrhamnonate (rxn22385, EC 1.1.1.401)